Reaction: Guar gum-glycocholate complex (MNXM164826) [side 1] = Guar gum-glycocholate complex (MNXM164826) [side 2]
Mass and charge balanced. Transport between compartments.
Compounds:
- Guar gum-glycocholate complex (MNXM164826; biggM:gumgchol)

The same reaction in each source database:
- BiGG: Guar gum-glycocholate complex [model boundary] = Guar gum-glycocholate complex [extracellular]

Names: Exchange reaction for guar gum-glycocholate complex

Source identifiers: BiGG EX_gumgchol_e
MetaNetX MNXR143005
